Mbd2 (MGI:MGI:1333813)
GO-CAM causal activity model. Organism: Mus musculus.

Annotated activities:
- Mbd2 has DNA binding [direct assay: PMID 9774669]
- Mbd2 has chromatin binding; input Ugt8a [direct assay: PMID 16608912]
- Mbd2 has chromatin binding; input Lect2 [direct assay: PMID 18644872]
- Mbd2 has mRNA binding [direct assay: PMID 15342650]
- Mbd2 has methyl-CpG binding [direct assay: PMID 15342650]
- Mbd2 acts causally upstream of or within negative regulation of transcription by RNA polymerase II (input Lect2) [mutant phenotype: PMID 18644872]
- Mbd2 acts causally upstream of or within negative regulation of transcription by RNA polymerase II [mutant phenotype: PMID 11274056]
- Mbd2 acts causally upstream of or within maternal behavior [mutant phenotype: PMID 11274056]
- Mbd2 acts causally upstream of or within regulation of cell population proliferation (occurs in small intestine) [genetic interaction: PMID 18644872]
- Mbd2 acts causally upstream of or within positive regulation of Wnt signaling pathway [genetic interaction: PMID 18644872]
- Mbd2 acts causally upstream of or within protein-containing complex assembly [mutant phenotype: PMID 11274056]
- Mbd2 has protein binding; input Ptk2b [physical interaction: PMID 24841674]
- Mbd2 has siRNA binding [direct assay: PMID 15342650]
Other statements:
- Mbd2 (located in chromatin) [direct assay: PMID 9774669]
- Mbd2 (located in cytoplasm) [direct assay: PMID 17546630]
- Mbd2 (located in heterochromatin (part of inner cell mass; part of early embryonic cell (metazoa))) [direct assay: PMID 14643676]
- Mbd2 (located in heterochromatin (part of trophectodermal cell; part of trophectoderm)) [direct assay: PMID 14643676]
- Mbd2 (located in heterochromatin) [direct assay: PMID 14519686]
- Mbd2 (located in not nucleolus) [direct assay: PMID 17546630]
- Mbd2 (located in nucleus) [direct assay: PMID 17546630]
- Mbd2 (part of histone deacetylase complex) [direct assay: PMID 11274056]